ASB8 (Homo sapiens): relations recorded in Comparative Toxicogenomics Database
Pathway Commons computed the links between genes from records about chemicals. Many just mean that two genes share a chemical or a treatment in the cited papers.

ASB8 has its expression controlled by NOG [PMID 27188386].
ASB8 is affected by 2-methylcholine [PMID 21179406]; Arsenic [PMID 25304211]; CGP 52608 [PMID 28238834]; aflatoxin B1 [PMID 27153756]; cadmium atom [PMID 35301059]; dorsomorphin [PMID 27188386]; doxorubicin [PMID 29803840]; methylmercury chloride [PMID 28001369]; ozone [PMID 35430440]; paracetamol [PMID 29067470]; pentanal [PMID 26079696]; urethane [PMID 28818685]; valproic acid [PMID 17963808, 23179753, 25979313, 26272509, 27188386, 29154799].
ASB8 is in a complex with RORA.